MNXR134204: R00152

Reaction: CO2 + NH4(+) = hydrogen cyanide
Not balanced or not checked.
Compounds:
- CO2 (MNXM13; chebi:16526), CO2, charge 0, SMILES O=C=O
- NH4(+) (MNXM729302; chebi:28938), H4N, charge 1, SMILES [H][N+]([H])([H])[H]
- hydrogen cyanide (MNXM727657; chebi:18407), CHN, charge 0, SMILES [H]C#N

The same reaction in each source database:
- ModelSEED rxn00115 (R00152): CO2 + NH3 = HCN
